# vitronectin
KEGG ortholog K06251
Symbol: VTN

## Pathways
- PI3K-Akt signaling pathway (map04151)
- Focal adhesion (map04510)
- ECM-receptor interaction (map04512)
- Integrin signaling (map04518)
- Complement and coagulation cascades (map04610)
- Human papillomavirus infection (map05165)
- Proteoglycans in cancer (map05205)

## Functional classification
- KEGG Orthology (KO) > Brite Hierarchies > Protein families: signaling and cellular processes > Exosome
- KEGG Orthology (KO) > Brite Hierarchies > Protein families: signaling and cellular processes > Glycosaminoglycan binding proteins
- Exosome > Exosomal proteins > Exosomal proteins of other body fluids (saliva and urine)
- Glycosaminoglycan binding proteins > Heparan sulfate / Heparin > Extracellular matrix molecules

## Genes in model organisms
- Homo sapiens (human): VTN
- Mus musculus (house mouse): Vtn
- Rattus norvegicus (rat): Vtn
- Danio rerio (zebrafish): vtnb, vtna

## References
- Suzuki S et al. Complete amino acid sequence of human vitronectin deduced from cDNA. Similarity of cell attachment sites in vitronectin and fibronectin. EMBO J 4:2519-24 (1985) PMID:2414098
- Madsen CD and Sidenius N. The interaction between urokinase receptor and vitronectin in cell adhesion and signalling. Eur J Cell Biol 87:617-29 (2008) doi:10.1016/j.ejcb.2008.02.003
